# TIMM9
Organism: Homo sapiens
Identifier: Q9Y5J7
Protein name: Mitochondrial import inner membrane translocase subunit Tim9

Regulation collected from pathway and interaction resources:
FOXP3 (Forkhead box protein P3) regulates transcription of TIMM9 [HTRIdb; PMID 20554955]
Binding partners, no direction known: TIMM10 [HINT, IntAct, SPIKE; PMID 14726512, 16387659, 32901109, 33961781, 30021884, 17145710]; TIMM10B [HINT, SPIKE; PMID 14726512, 32901109, 17145710]; TIMM22 [HINT, SPIKE; PMID 14726512, 32901109, 17145710]

Intercellular roles and location: intracellular